Organism: Bos taurus
Type: enzyme
General function: Inorganic ion transport and metabolism
Specific function: May be part of an oligomeric complex which is likely to have a transport or channel function in the erythrocyte membrane. Involved in ammonia transport across the erythrocyte membrane. Seems to act as a monovalent cation transport.

Associated metabolites:
Ammonia

Protein: Ammonium transporter Rh type A (gene RHAG, UniProt Q9GKN7, BMDBP02163)